A human disease entry

## Genes
MTHFR (methylenetetrahydrofolate reductase)
MTR (5-methyltetrahydrofolate-homocysteine methyltransferase)
MTRR (5-methyltetrahydrofolate-homocysteine methyltransferase reductase)
MTHFD1 (methylenetetrahydrofolate dehydrogenase, cyclohydrolase and formyltetrahydrofolate synthetase 1)

## Pathways
One carbon pool by folate (hsa00670)

## Networks
Folate metabolism (nt06038)
Cobalamin transport and metabolism (nt06538)

Name of this disease: Neural tube defects, folate-sensitive
KEGG disease H00262
Category: Congenital malformation

Neural tube defects (NTDs) represent a common group of severe congenital malformations that result from failure of neural tube closure during early development. It has been demonstrated that folate status is a significant determinant of NTD risk. The genetic studies have shown the relationships of folate-related genes. Maternal supplementation with folic acid is the most effective measure known to prevent NTDs.

## Parent group
Neural tube defects

## Subgroups
Spina bifida, folate-sensitive

## Classification
Human diseases in ICD-11 classification > 20 Developmental anomalies > Structural developmental anomalies primarily affecting one body system > Structural developmental anomalies of the nervous system > LA02  Spina bifida
Pathway-based classification of diseases > Cofactor/vitamin metabolism > nt06038  Folate metabolism
Pathway-based classification of diseases > Cofactor/vitamin metabolism > nt06538  Cobalamin transport and metabolism

## Cross-references
ICD-11: LA02
MeSH: D016135
OMIM: 601634

## References
Beaudin AE and Stover PJ. Folate-mediated one-carbon metabolism and neural tube defects: balancing genome synthesis and gene expression. Birth Defects Res C Embryo Today 81:183-203 (2007) doi:10.1002/bdrc.20100
Kondo A et al. Neural tube defects: prevalence, etiology and prevention. Int J Urol 16:49-57 (2009) PMID:19120526 [MTHFR]
Doolin MT et al. Maternal genetic effects, exerted by genes involved in homocysteine remethylation, influence the risk of spina bifida. Am J Hum Genet 71:1222-6 (2002) PMID:12375236 [MTR, MTRR]
De Marco P et al. Evaluation of a methylenetetrahydrofolate-dehydrogenase 1958G>A polymorphism for neural tube defect risk. J Hum Genet 51:98-103 (2006) PMID:16315005 [MTHFD1]
